molybdenum cofactor sulfulylation (eukaryotes)

Organisms with evidence: Arabidopsis thaliana col
Source: MetaCyc

Identifier: PWY-5963
Synonyms: molybdenum cofactor (sulfide) biosynthesis; thio-molybdenum cofactor biosynthesis
Pathway class: Molybdenum-Containing Cofactor Biosynthesis
Linked pathways: MoO2-molybdopterin cofactor -> molybdopterin biosynthesis
Expected taxonomic range: Bacteria; Archaea; Eukaryota
References: PMID 11553608, 3393528, 11598126, 16307306, 15561708, 14726515, 11848841, 12147719, 16234918, 16784786, 9421926, 8514783, 8514782, 1587808, 14761975, 16669776, 11050171, 7836363

Summary:
General Background

The transition element molybdenum (Mo) has been long known as an essential micronutrient across the kingdoms of plants, animals, fungi and bacteria. However, molybdate itself is catalytically inactive and, with the exception of bacterial nitrogenase, needs to be activated through complexation by a special cofactor. This molybdenum cofactor (moco) consists of a unique tricyclic pterin compound (molybdopterin) containing a Mo-binding and -coordinating dithiolene group. Moco finally binds to diverse apoproteins and confers activity to the resulting holoproteins ubiquitously involved in essential redox reactions in the global C-, N-, and S-cycles [PMID 11848841] [PMID 16307306].

Although molybdenum enzymes are found in all organism kingdoms only four enzymes have been reported in plants so far [PMID 12147719]. However, the importance of those enzymes is highlighted by the fact that unavailability of Mo, hence failure to complement the apoproteins with moco is lethal for the organism. Moco enzymes in plants are subdivided into two classes, assimilatory nitrate reductase (NADH) [PMID 3393528] and sulfite oxidase [PMID 11598126] originating from the dioxo-form of moco and xanthine dehydrogenase [PMID 14726515] and aldehyde oxidase / indole-3-acetaldehyde oxidase / abscisic aldehyde oxidase [PMID 11050171] that require the addition of a terminal inorganic sulfur to the Mo center (sulfo-form of moco) for enzymatic activity.

The chemical nature and biosynthesis of moco has been investigated in detail in bacteria, e.g. [PMID 7836363, 8514783, 8514782, 1587808, 14761975]. The group of R.R. Mendel (TU Braunschweig) has considerably contributed to the corresponding research in plants which results have been summarized in several excellent reviews [PMID 16669776, 16784786, 12147719, 16234918, 9421926].

About This Pathway

Plant enzymes such as aldehyde oxidase (AO) and xanthine dehydrogenase (XDH) depend on the sulfo-form of molybdenum cofactor (moco). The so called maturation of moco involves the addition of sulfur to the Mo center catalyzed by the moco sulfurase (ABA3) [PMID 11553608, 15561708]. This enzyme again is a two-domain protein that generates an enzyme-bound persulfide intermediate (ABA3-NifS domain) whereas the C-terminal domain is probably involved in recognizing target enzymes and posttranslational activation of ABA3 [PMID 11553608]. However, whether the sulfuration of moco is carried out before or after the insertion into the apoenzyme remains to be investigated.

Reaction steps:
1. MoO2(OH)-molybdopterin cofactor + L-cysteine + a reduced unknown electron carrier => Mo(O)2(S)-molybdopterin cofactor + L-alanine + H2O + an oxidized unknown electron carrier (EC 2.8.1.9; RXN-8351)
   enzyme: molybdenum cofactor sulfurtransferase [Arabidopsis thaliana], encoded by ABA3; located in cytosol

Genes (1): ABA3
